The proposed biosynthetic pathway of DCA (A) and the established biosynthetic route to major cannabinoids (B)
A Novel Class of Plant Type III Polyketide Synthase Involved in Orsellinic Acid Biosynthesis from Rhododendron dauricum. Futoshi Taura, et al. Front Plant Sci. 2016;7:1452. PMC5037138, F1

The proposed biosynthetic pathway of DCA (A) and the established biosynthetic route to major cannabinoids (B). Both pathways consist of (1) polyketide formation, (2) prenylation, and (3) cyclization steps. The polyketide formation steps of each pathway are enclosed in dashed squares. aIn the absence of OAC, the pentyl tetra-β-ketide intermediate is spontaneously cyclized to olivetol via decarboxylative aldol condensation. Abbreviations used are: OAC, olivetolic acid cyclase; TKS, tetraketide synthase.
